Alpha-dystroglycan is a receptor for agrin required for upregulation of SOX9, a transcription factor involved in chondrocyte differentiation (Human)
GO-CAM causal activity model. Organism: Homo sapiens.

Activities:
1. receptor ligand activity, enabled by AGRN [mutant phenotype: PMID 26290588]
   input: DAG1 [PMID 26290588]
   occurs in: extracellular matrix (part of articular chondrocyte) [PMID 26290588]
   part of: cell surface receptor signaling pathway (part of chondrocyte differentiation) [PMID 26290588]
   directly positively regulates (+) step 2 (DAG1 signaling receptor activity) [mutant phenotype: PMID 26290588]

2. signaling receptor activity, enabled by DAG1 [mutant phenotype: PMID 26290588]
   occurs in: extracellular matrix (part of articular chondrocyte) [PMID 26290588]
   part of: cell surface receptor signaling pathway (part of chondrocyte differentiation) [PMID 26290588]
   indirectly positively regulates (+) step 3 (SOX9 DNA-binding transcription activator activity, RNA polymerase II-specific) [mutant phenotype: PMID 26290588]

3. DNA-binding transcription activator activity, RNA polymerase II-specific, enabled by SOX9 [direct assay: PMID 20484372]
   input: COL2A1 [PMID 20484372]; ACAN [PMID 26290588]
   occurs in: nucleus [PMID 10805756]
   part of: chondrocyte differentiation [GO_REF:0000024]
   indirectly positively regulates (+) step 4 (COL2A1 extracellular matrix structural constituent) [direct assay: PMID 20484372]

4. extracellular matrix structural constituent, enabled by COL2A1 [direct assay: PMID 7829510]
   occurs in: extracellular matrix [PMID 7829510]
   part of: chondrocyte differentiation [PMID 7829510]

Gene products: ACAN, AGRN, COL2A1, DAG1, SOX9